IFIH1
Organism: Homo sapiens
Identifier: Q9BYX4
Protein name: Interferon-induced helicase C domain-containing protein 1

Regulation collected from pathway and interaction resources:
1. MAVS (Mitochondrial antiviral-signaling protein) inhibits IFIH1 [DeathDomain, HINT, InnateDB, IntAct, Macrophage; PMID 16127453, 17600090, 19416887, 21903422, 22301138, 33372174, 34644557, 23499489, 16125763, 16713980, 16785313, 17020950]
2. RIOK3 (Serine/threonine-protein kinase RIO3) inhibits IFIH1 [PhosphoSite, REACH, SIGNOR, Sparser, iPTMnet; PMID 25865883, 31379819, 33652597]
3. DHX58 (ATP-dependent RNA helicase DHX58) inhibits (majority of sources) or activates IFIH1 [HINT, InnateDB, KEGG, Macrophage, Wang; PMID 17020950, 17190814]
4. PPP1CC (Serine/threonine-protein phosphatase PP1-gamma catalytic subunit) activates IFIH1 [SIGNOR; PMID 23499489, 25865883]
5. TRIM65 (E3 ubiquitin-protein ligase TRIM65) activates IFIH1 [HINT, SIGNOR; PMID 28031478, 33373584]
6. PPP1CA (Serine/threonine-protein phosphatase PP1-alpha catalytic subunit) activates IFIH1 [InnateDB, SIGNOR; PMID 23499489]
7. RIGI (Antiviral innate immune response receptor RIG-I) inhibits IFIH1 [Macrophage; PMID 17020950]
8. RNF125 (E3 ubiquitin-protein ligase RNF125) inhibits IFIH1 [InnateDB, KEGG, KEGG-MEDICUS, Macrophage, SIGNOR, Wang; PMID 17460044]
9. TKFC (Triokinase/FMN cyclase) inhibits IFIH1 [InnateDB, IntAct, KEGG, Wang; PMID 17600090]
10. TRIM25 (E3 ubiquitin/ISG15 ligase TRIM25) activates IFIH1 [SPIKE; PMID 18353649]
11. AR (Androgen receptor) regulates transcription of IFIH1 [HTRIdb; PMID 20610535]
12. E2F4 (Transcription factor E2F4) regulates transcription of IFIH1 [HTRIdb; PMID 17531812]
13. FOXP3 (Forkhead box protein P3) regulates transcription of IFIH1 [HTRIdb; PMID 20554955]
14. Dephosphorylation at Ser88 by PPP1CC [SIGNOR; PMID 23499489, 25865883]; PPP1CA [SIGNOR; PMID 23499489]
15. Phosphorylation at Ser88 by PPP1CC [SIGNOR; PMID 23499489, 25865883]; PPP1CA [SIGNOR; PMID 23499489]
16. Ubiquitination at Lys743 by TRIM65 [SIGNOR; PMID 28031478]
17. Phosphorylation at Ser828 by RIOK3 [PhosphoSite, REACH, SIGNOR, Sparser; PMID 25865883, 31379819, 33652597]
18. Binding partners, no direction known: ATG12 [DIP, InnateDB; PMID 17709747]; ATG5 [DIP, InnateDB; PMID 17709747]; IFIH1 [BioGRID, HINT, IntAct; PMID 33727702, 22160685, 23273991, 33373584, 34644557, 25865883]

Intercellular roles and location: intracellular, receptor
SIGNOR pathways: COVID-19 Causal Network; Innate Immune Response; SARS-CoV INNATE RESPONSE TO dsRNA